Relations of Homo sapiens (7Z,10Z,13Z,16Z,19Z)-docosapentaenoyl-CoA in Recon X, through Pathway Commons
The pairs below are inferred automatically from reactions and complexes. Any citations are for those, not for the pair itself.

(7Z,10Z,13Z,16Z,19Z)-docosapentaenoyl-CoA is produced from (5Z,8Z,11Z,14Z,17Z)-icosapentaenoyl-CoA [PMID 8832760, 11138005, 12323085, 12323090, 14636670, 15189125 and 1 more]; (7Z,10Z,13Z,16Z,19Z)-docosapentaenoic acid [PMID 15292367]; (9Z,12Z,15Z,18Z,21Z)-Tetracosaheptaenoyl-CoA; coenzyme A(4-) [PMID 15292367]; malonyl-CoA(5-) [PMID 8832760, 11138005, 12323085, 12323090, 14636670, 15189125 and 1 more].
(7Z,10Z,13Z,16Z,19Z)-docosapentaenoyl-CoA is used to produce (4Z,7Z,10Z,13Z,16Z,19Z)-docosahexaenoyl-CoA; (7Z,10Z,13Z,16Z,19Z)-docosapentaenoic acid [PMID 15292367]; ATP(4-) [PMID 15292367]; coenzyme A(4-) [PMID 1834642, 10970790, 14636670, 15292367].
(7Z,10Z,13Z,16Z,19Z)-docosapentaenoyl-CoA reacts with (R)-carnitine; Diphosphate [PMID 15292367]; adenosine 5'-monophosphate [PMID 15292367]; malonyl-CoA(5-) [PMID 1834642, 10970790, 14636670].